Type: protein
Organism: Homo sapiens

Targets:
[this protein] up-regulates PI3K (complex) by binding. PMID 11043767
[this protein] up-regulates PIK3CA by binding. PMID 11043767
[this protein] up-regulates ARHGAP32 by relocalization. PMID 12819203

Regulator: GAB1
Identifier: Q13480
Protein name: GRB2-associated-binding protein 1